# cdh

Organism: Escherichia coli K-12 MG1655
Source: RegulonDB 14.5
Location: 4109930-4110685, forward strand
Promoter sequences: the transcription start is the capital letter

Genes in order:
1. cdh (b3918): CDP-diacylglycerol diphosphatase

Transcription units:
- cdh, from promoter cdhp, start -23 from cdh, sequence ccggtggtttctcgcgaccgggttttttatttgtcacgattttgcgttacccttgcatctCtttgaggtacagggaaaaaa; ends at a mapped terminator. Weak evidence, PMID 2995360.
